MNXR143618: 7,4'-dihydroxyflavone,NADPH:oxygen oxidoreductase (isoflavanone-forming)

Reaction: 2 H(+) (MNXM1) + 4',7-dihydroxyflavone (MNXM6132) + O2 (MNXM735438) + 2 NADPH (MNXM738702) = 2 NADP(+) (MNXM5) + (2R,3S)-2,4',7-trihydroxyisoflavanone (MNXM722745) + H2O (WATER)
Mass and charge balanced.
EC numbers: 1.14.13.86 (Transferred entry: 1.14.13.136)

The same reaction in each source database:
- KEGG R07714: 7,4'-Dihydroxyflavone + 2 NADPH + 2 H+ + Oxygen <=> 2,7,4'-Trihydroxyisoflavanone + 2 NADP+ + H2O
- ModelSEED rxn07528 (7,4'-dihydroxyflavone,NADPH:oxygen oxidoreductase (isoflavanone-forming); (isoflavanone-forming); 7,4'-dihydroxyflavone,NADPH:oxygen oxidoreductase; R07714): 2 NADPH + O2 + 3 H+ + 7,4'-Dihydroxyflavone = H2O + 2 NADP + 2,7,4'-Trihydroxyisoflavanone
